CENPB (centromere protein B, 80kDa)
Signalling relations curated in SPIKE. Organism: Homo sapiens.

- Member of: centromere-kinetochore (complex)
- Upstream: FOXM1 activates (+) CENPB by transcription regulation [Wang 2005, PMID 16314512] [Radhakrishnan 2006, PMID 17018632]
- Interacts with: TLX1 [PMID 16357834]; GFI1B (IP) [PMID 16713569]; NDC80 (Y2H) [PMID 17145710]; NUF2 (Y2H) [PMID 17145710]; TIGD6 (IP) [PMID 16713569]; PARP1 (IP) [PMID 16713569]; HAND2 (IP) [PMID 16713569]; PARP2 (IP) [PMID 16713569]